Caption: Putative biogenetic pathway to (-)-lumusidines A–D (14–17).
Paper: Bisindole Alkaloids from the Alstonia Species: Recent Isolation, Bioactivity, Biosynthesis, and Synthesis . Kamal P. Pandey, et al. Molecules. 2021 Jun;26(11):3459. PMC8201064, F3
Pathway figure: Bisindole Alkaloids from the Alstonia Species: Recent Isolation, Bioactivity, Biosynthesis, and Synthesis
